Protein: PMAIP1 (phorbol-12-myristate-13-acetate-induced protein 1)
Organism: Homo sapiens
Source: PhosphoSitePlus regulatory sites
Protein type: Apoptosis; Mitochondrial
UniProt: Q13794

Modified sites with a known effect (4):
- S13 phosphorylation: ARKNAQPsPARAPAE | domain PMAIP1 | function: molecular association, regulation | process: apoptosis, altered; carcinogenesis, altered; apoptosis, inhibited; cell growth, altered | protein binding: MCL1 (disrupted) | PMID 21145489; 26411306
- K35 ubiquitylation: QLRRFGDkLNFRQKL | domain PMAIP1 | function: protein degradation | process: carcinogenesis, induced; cell growth, induced; apoptosis, inhibited | PMID 27591266
- K41 ubiquitylation: DKLNFRQkLLNLISK | domain PMAIP1 | function: protein degradation | process: carcinogenesis, induced; cell growth, induced; apoptosis, inhibited | PMID 27591266
- K48 ubiquitylation: KLLNLISkLFCSGT_ | domain PMAIP1 | function: protein degradation | process: carcinogenesis, induced; cell growth, induced; apoptosis, inhibited | PMID 27591266
